Equation: L-seryl-[protein] + UDP-N-acetyl-alpha-D-galactosamine = a 3-O-[N-acetyl-alpha-D-galactosaminyl]-L-seryl-[protein] + UDP + H(+)
Left side:
- L-seryl-[protein]: GENERIC:9863; reactive part L-serine residue (CHEBI:29999)
- UDP-N-acetyl-alpha-D-galactosamine [UDP-N-acetyl-α-D-galactosamine(2−)]: CHEBI:67138; formula C17H25N3O17P2, charge -2; SMILES CC(=O)N[C@H]1[C@@H](OP(=O)([O-])OP(=O)([O-])OC[C@H]2O[C@@H](n3ccc(=O)[nH]c3=O)[C@H](O)[C@@H]2O)O[C@H](CO)[C@H](O)[C@@H]1O
Right side:
- a 3-O-[N-acetyl-alpha-D-galactosaminyl]-L-seryl-[protein]: GENERIC:12788; reactive part a 3-O-[N-acetyl-alpha-D-galactosaminyl]-L-serine residue (CHEBI:53604)
- UDP [UDP(3−)]: CHEBI:58223; formula C9H11N2O12P2, charge -3; SMILES O=c1ccn([C@@H]2O[C@H](COP(=O)([O-])OP(=O)([O-])[O-])[C@@H](O)[C@H]2O)c(=O)[nH]1
- H(+) [hydron]: CHEBI:15378; formula H, charge 1; SMILES [H+]
Reaction SMILES (left to right): *N[C@@H](CO)C(*)=O.CC(=O)N[C@H]1[C@@H](OP(=O)([O-])OP(=O)([O-])OC[C@H]2O[C@@H](N3C=CC(=O)NC3=O)[C@H](O)[C@@H]2O)O[C@H](CO)[C@H](O)[C@@H]1O>>*N[C@@H](CO[C@H]1O[C@H](CO)[C@H](O)[C@H](O)[C@H]1NC(C)=O)C(*)=O.O=C1C=CN([C@@H]2O[C@H](COP(=O)([O-])OP(=O)([O-])[O-])[C@@H](O)[C@H]2O)C(=O)N1.[H+]
Status: approved, chemically balanced.

Enzymes curated in Swiss-Prot (67 proteins, 13 organisms):
- Biomphalaria glabrata (Bloodfluke planorb) (Freshwater snail): (S5S833; experimental; PMID:23877648, PMID:25338825)
- Bos taurus (Bovine): GALNT1 (Q07537; experimental; PMID:3082881, PMID:7685345); GALNT6 (Q5EA41; by similarity)
- Caenorhabditis elegans: gly-10 (O45947); gly-3 (P34678; experimental; PMID:9525933); gly-11 (Q7K755); gly-4 (Q8I136; experimental; PMID:9525933); gly-5 (Q95ZJ1)
- Drosophila melanogaster (Fruit fly): Pgant6 (Q6WV16; experimental; PMID:12829714); Pgant5 (Q6WV17; experimental; PMID:12829714); Pgant2 (Q6WV19; experimental; PMID:12829714); Pgant1 (Q6WV20; experimental; PMID:12829714); Pgant4 (Q8IA42; experimental; PMID:12829714); pgant10 (Q8IA43); Pgant9 (Q8MRC9; experimental; PMID:30158631); Pgant7 (Q8MV48; experimental; PMID:11925450, PMID:12829714); Pgant35A (Q8MVS5; experimental; PMID:11925446, PMID:11925450, PMID:12829714); pgant13 (Q8MYY6); Pgant8 (Q9VUT6; experimental; PMID:12829714); Pgant3 (Q9Y117; experimental; PMID:12829714)
- Homo sapiens (Human): GALNT2 (Q10471; experimental; PMID:16207894, PMID:16434399, PMID:25939779, PMID:7592619); GALNT1 (Q10472; physiological direction left-to-right; experimental; PMID:8690719, PMID:9295285); GALNT3 (Q14435; experimental; PMID:8663203, PMID:9295285); GALNTL6 (Q49A17); GALNT17 (Q6IS24; by similarity); GALNT18 (Q6P9A2; physiological direction left-to-right; curator inference; PMID:22186971); GALNT5 (Q7Z7M9); GALNT7 (Q86SF2; experimental; PMID:10544240, PMID:11925450); GALNT10 (Q86SR1; experimental; PMID:12417297); GALNT13 (Q8IUC8; physiological direction left-to-right; experimental; PMID:12407114); GALNT12 (Q8IXK2; experimental; PMID:12135769); GALNT15 (Q8N3T1; experimental; PMID:15147861); GALNT16 (Q8N428; experimental; PMID:22186971); GALNT4 (Q8N4A0; experimental; PMID:10984485, PMID:16207894, PMID:29208955, PMID:9804815); GALNT6 (Q8NCL4; experimental; PMID:10464263); GALNT11 (Q8NCW6; experimental; PMID:11925450, PMID:16207894); GALNT14 (Q96FL9; experimental; PMID:12507512); GALNT9 (Q9HCQ5; experimental; PMID:12407114); GALNT8 (Q9NY28; by similarity)
- Mus musculus (Mouse): Galnt4 (O08832; experimental; PMID:9153242); Galnt1 (O08912; physiological direction left-to-right; experimental; PMID:10037781, PMID:9153242); Galnt3 (P70419; experimental; PMID:8912633); Galnt10 (Q6P9S7); Galnt2 (Q6PB93); Galnt17 (Q7TT15; by similarity); Galnt7 (Q80VA0; by similarity); Galnt12 (Q8BGT9); Galnt14 (Q8BVG5); Galnt5 (Q8C102); Galnt6 (Q8C7U7; by similarity); Galnt13 (Q8CF93; curator inference; PMID:27629416, PMID:8618846); Galnt18 (Q8K1B9; physiological direction left-to-right; by similarity); Galnt11 (Q921L8); Galnt15 (Q9D2N8); Galnt16 (Q9JJ61)
- Rattus norvegicus (Rat): Galnt5 (O88422; experimental; PMID:9765313); Galnt1 (Q10473); Galnt11 (Q6P6V1); Galnt13 (Q6UE39; physiological direction left-to-right; by similarity); Galnt10 (Q925R7; experimental; PMID:11278534); Galnt7 (Q9R0C5; by similarity)
- Sus scrofa (Pig): GALNT1 (Q29121; physiological direction left-to-right; experimental; PMID:8748160)
- Caenorhabditis briggsae: gly-10 (A8Y236)
- Macaca fascicularis (Crab-eating macaque) (Cynomolgus monkey): GALNT9 (Q9GM01; by similarity)
- Pongo abelii (Sumatran orangutan) (Pongo pygmaeus abelii): GALNT7 (Q5RFJ6; by similarity)
- Taeniopygia guttata (Zebra finch) (Poephila guttata): GALNT3 (H0ZAB5; by similarity)
- Xenopus tropicalis (Western clawed frog) (Silurana tropicalis): galnt11 (Q6DJR8)

Literature: PMID:7685345, PMID:7592619, PMID:9153242, PMID:16434399, PMID:6809738

Enzyme classification: EC 2.4.1.41, polypeptide N-acetylgalactosaminyltransferase
Cross-references: MetaCyc 2.4.1.41-RXN; KEGG R02183; KEGG R05907
Rhea entry RHEA:23956.
